Pathway figure: Gut–Brain Axis as a Therapeutic Target in Multiple Sclerosis
Paper: The Gut–Brain Axis as a Therapeutic Target in Multiple Sclerosis. Ana Maria Buga, et al. Cells. 2023 Jul;12(14):1872. PMC10378521, F1

Caption: Redox signaling pathways involved in GIB/BBB integrity and inflammasome activation in MS. Gut dysbiosis, irrespective of its cause, leads to: (1) increased ROS/RNS concentration; (2) dysregulation of the Nrf2/Keap1 protective pathway; (3) decreased expression of Nrf2/ARE transcription factors, which leads to activation of the NFkB pathway, in turn promoting gut inflammation and leading to GIB disruption; (4) GIB disruption increases the permeability to small active compounds released by gut bacteria and makes it easier for bacteria to invade by lowering the local immune defense; (5) active gut microbiota metabolites trigger the BBB disruption and increase ROS/RNS and pro-inflammatory molecule levels through inhibition of Nrf2; and (6) increased ROS levels in the brain induce mitochondrial disfunction and inflammasome activation.
